MNXR134920: 10-methyl-3-hydroxy-undecanoyl-ACP hydro-lyase

Reaction: 10-methyl-trans-undec-2-enoyl-ACP (MNXM8005) + H2O (WATER) = 10-methyl-3-hydroxy-undecanoyl-ACP (MNXM9654)
Not balanced or not checked.
Compounds:
- 10-methyl-trans-undec-2-enoyl-ACP (MNXM8005; seedM:cpd11560)
- H2O (WATER; mnx:WATER), H2O, charge 0, SMILES [H]O[H]
- 10-methyl-3-hydroxy-undecanoyl-ACP (MNXM9654; seedM:cpd11559)
EC numbers: 4.2.1.0

The same reaction in each source database:
- ModelSEED rxn05423 (10-methyl-3-hydroxy-undecanoyl-ACP hydro-lyase): 10-methyl-3-hydroxy-undecanoyl-ACP = H2O + 10-methyl-trans-undec-2-enoyl-ACP
